Antiviral properties of naringenin
Beneficial effects of naringenin in liver diseases: Molecular mechanisms. Erika Hernández-Aquino, et al. World J Gastroenterol. 2018 Apr 28;24(16):1679-1707. PMC5922990, F9

Antiviral properties of naringenin. The Hepatitis C virus (HCV) genome consists of a positive-sense single-stranded RNA. HCV adopts an icosahedral structure with a lipid envelope and glycoproteins E1 and E2 immersed in the envelope. Underneath the envelope is the nucleocapsid, which is composed of multiple copies of core forming the internal viral coat that encapsulates the genomic RNA. HCV may be associated with lipoproteins such as very-low density lipoprotein (VLDL), forming a lipoprotein complex called lipoviroparticle. Binding of lipoviroparticle to very-low density lipoprotein receptor (VLDLR) results in virus endocytosis; after that, nucleocapsids are deposited into the cytoplasm. Then, nucleocapsids are uncoated, and the RNA is released. The genomic RNA is translated to the endoplasmic reticulum when HCV polyprotein is produced. The positive-stranded RNA genome is used as a template for synthesis of negative-stranded RNA; this new viral RNA is encapsulated within multiple copies of the core to form the nucleocapsid, and then, it acquires envelope and HCV virions, which are exported out of the cell in a Golgi-dependent manner. Naringenin inhibits the secretion and assembly of HCV through regulating lipid metabolism via 3-hydroxy-3-methylglutaryl CoA reductase (HMGCR), and acyl-coenzyme A: cholesterol acyltransferase (ACAT) inhibition. Cholesterol is synthetized in an HMGCR-dependent pathway; it is the rate limiting enzyme for cholesterol synthesis, and then, cholesterol is converted to cholesteryl esters (CEs) by ACAT. CEs are very important to VLDL assembly. In addition, microsomal triglyceride transfer protein (MTP) catalyzes the transfer of lipids to the apolipoprotein (Apo) B-100 ApoB100; if the ApoB-MTP binding is inhibited, VLDL assembly in inhibited. Reduction in the bioavailability of CEs, triglycerides and cholesterol by naringenin reduces MTP activity and apoB-MTP binding. In addition, naringenin decreased intracellular triglycerides through peroxisome proliferator activated receptor alpha (PPARα), a regulator of lipid metabolism. Through these mechanisms, naringenin leads to a reduction in VLDL assembly and to the inhibition of ApoB-dependent HCV secretion. Additionally, naringenin inhibits viral NS5A protein, a multifunctional HCV nonstructural protein. Furthermore, naringenin could be an NS2 protease and core protein inhibitor.

Automatic matches of the figure's words to Homo sapiens gene names (unchecked): VLDLR, HMGCR, LZTR1, PPARA
